Secretory Pathway Ca2+-ATPases Promote In Vitro Microcalcifications in Breast Cancer Cells
Secretory Pathway Ca2+-ATPases Promote In Vitro Microcalcifications in Breast Cancer Cells. Donna Dang, et al. Mol Carcinog. ;56(11):2474-2485. PMC5633510, F7

This schematic proposes a role for SPCA pumps in Ca2+ loading of Golgi-derived vesicles in microcalcification of breast tumor cells. Pi can enter the cell through the Na-Pi cotransporter and can be shuttled into organelles. Whereas both SPCA isoforms function to concentrate Ca2+ into the Golgi and secretory vesicles, only SPCA2 activates store-independent calcium entry (SICE) through the Orai1 Ca2+ channel. Accumulation of Ca2+ and Pi ions leads to precipitation of hydroxyapatite crystals inside vesicles. The vesicles are trafficked to the plasma membrane to be released to the extracellular matrix (ECM) where the ions can react with exogenous hydroxide ions (OH−) to form microcalcifications. These crystals, together with bone matrix proteins, lay down a foundation for mineralization.
